An enzyme class
Reactions measured:
- H2O + Phe5(4-nitro)bradykinin <-> Ser-Pro-Phe-Arg + Arg-Pro-Pro-Gly-Phe(NO2)
- H2O + alpha-Melanotropin <-> Lys-Pro-Val + Met-Glu-His-Phe-Arg-Trp-Gly + Acetyl-Ser-Tyr-Ser
- H2O + Neurotensin <-> L-Asparagine + Lys-Pro-Arg-Pro-Tyr-Ile-Leu-NH2 + pyroGlu-Leu-Tyr-Glu
- H2O + Luteinizing hormone-releasing hormone <-> L-Serine + Tyr-Gly + Leu-Arg-Pro-Gly + Glu-His-Trp
- H2O + Angiotensin I <-> L-Leucine + Ile-His-Pro-Phe-His + Asp-Arg-Val-Tyr
- H2O + (des Asp)Angiotensin I <-> L-Leucine + Ile-His-Pro-Phe-His + Arg-Val-Tyr
- H2O + 2ABz-Arg-Pro-Gly-Lys-Ser-Pro-Npa-Arg <-> L-Lysine + Ser-Pro-Npa-Arg + 2ABz-Arg-Pro-Gly
- H2O + 2ABz-Arg-Pro-Gly-Leu-Ser-Pro-Npa-Arg <-> L-Leucine + Ser-Pro-Npa-Arg + 2ABz-Arg-Pro-Gly
- H2O + Angiotensin II <-> Asp-Arg-Val-Tyr + Ile-His-Pro-Phe
- H2O + Angiotensin III <-> Arg-Val-Tyr + Ile-His-Pro-Phe
- H2O + Bradykinin <-> Ser-Pro-Phe-Arg + Arg-Pro-Pro-Gly-Phe
- H2O + Ac-Arg-Pro-Pro-Gly-Phe-Ser-Pro-Phe-Arg <-> Ser-Pro-Phe-Arg + Ac-Arg-Pro-Pro-Gly-Phe
- H2O + Arg-Pro-Gly-Phe-Ser-Pro-Phe-Arg <-> Ser-Pro-Phe-Arg + Arg-Pro-Gly-Phe
- H2O + Arg-Pro-Pro-Gly-Clp-Ser-Pro-Clp-Arg <-> Ser-Pro-Clp-Arg + Arg-Pro-Pro-Gly-Clp
- H2O + Arg-Pro-Hyp-Gly-Phe-Ser-Pro-Phe-Arg <-> Ser-Pro-Phe-Arg + Arg-Pro-Hyp-Gly-Phe
- H2O + Arg-Pro-Pro-Gly-Phe-Thr-Pro-Phe-Arg <-> Arg-Pro-Pro-Gly-Phe + Thr-Pro-Phe-Arg
- H2O + DArg-Arg-Pro-Hyp-Gly-Thi-Ser-DPhe-Thi-Arg <-> Ser-DPhe-Thi-Arg + DArg-Arg-Pro-Hyp-Gly-Thi
- H2O + Arg-Pro-Pro-Gly-Phe-Ser-Pro-DPhe-Arg <-> Arg-Pro-Pro-Gly-Phe-Ser-Pro-DPhe-Arg
- H2O + Arg-Pro-Pro-Gly-Npa-Ser-Pro-Phe-Arg <-> Ser-Pro-Phe-Arg + Arg-Pro-Pro-Gly-Npa
- H2O + Arg-Pro-Pro-Gly-Npa-Ala-Pro-Phe-Arg <-> Arg-Pro-Pro-Gly-Npa + Ala-Pro-Phe-Arg
- H2O + Arg-Pro-Pro-Gly-Npa-Arg-Pro-Phe-Arg <-> Arg-Pro-Pro-Gly-Npa + Arg-Pro-Phe-Arg
- H2O + Arg-Pro-Pro-Gly-Npa-Phe-Pro-Phe-Arg <-> Arg-Pro-Pro-Gly-Npa + Phe-Pro-Phe-Arg
- H2O + Arg-Pro-Pro-Gly-Npa-Lys-Pro-Phe-Arg <-> Arg-Pro-Pro-Gly-Npa + Lys-Pro-Phe-Arg
- H2O + 2ABz-Arg-Pro-Gly-Phe-Ser-Pro-Npa-Arg <-> Ser-Pro-Npa-Arg + 2ABz-Arg-Pro-Gly-Phe
- H2O + 2ABz-Arg-Pro-Ile-Phe-Ser-Pro-Npa-Arg <-> Ser-Pro-Npa-Arg + 2ABz-Arg-Pro-Ile-Phe
- H2O + 2ABz-Arg-Hyp-Gly-Phe-Ser-Pro-Npa-Arg <-> Ser-Pro-Npa-Arg + 2ABz-Arg-Hyp-Gly-Phe
- H2O + 2ABz-Arg-Gly-Pro-Phe-Ser-Pro-Npa-Arg <-> Ser-Pro-Npa-Arg + 2ABz-Arg-Gly-Pro-Phe
- H2O + 2ABz-Arg-Pro-Gly-Ala-Ser-Pro-Npa-Arg <-> Ser-Pro-Npa-Arg + 2ABz-Arg-Pro-Gly-Ala
- H2O + 2ABz-Arg-Pro-Gly-Glu-Ser-Pro-Npa-Arg <-> Ser-Pro-Npa-Arg + 2ABz-Arg-Pro-Gly-Glu
- H2O + Azocasein <-> 2 Peptide

EC 3.4.24.18, meprin A (SABIO-RK enzyme)
Other names: endopeptidase-2; meprin-a; meprin; N-benzoyl-L-tyrosyl-p-aminobenzoic acid hydrolase; PABA-peptide hydrolase; PPH
Class: Hydrolases > Acting on peptide bonds (peptide hydrolases) > Metalloendopeptidases